BioModels MODEL1112100000: Jönsson2005_WUSCHELexpression_ShootApicalMeristem (part 27 of 29)

Publication: PMID 15961462

This is a Systems Biology Markup Language (SBML) file, generated by MathSBML 2.5.13 (4 May 2006) 13-May-2006 20:05:11.205513. SBML is a form of XML, and most XML files will not display properly in an internet browser. To view the contents of an XML file use the "Page Source" or equivalent button on you browser.

3808. Diffusion of B from Cell 127 to Cell 134: Brusselator Variable B in Cell 127 [Cell 127] => Brusselator Variable B in Cell 134 [Cell 134]
   rate = (B_127 + (-1) * B_134) * Db
3809. Diffusion of B from Cell 127 to Cell 141: Brusselator Variable B in Cell 127 [Cell 127] => Brusselator Variable B in Cell 141 [Cell 141]
   rate = (B_127 + (-1) * B_141) * Db
3810. Diffusion of B from Cell 128 to Cell 130: Brusselator Variable B in Cell 128 [Cell 128] => Brusselator Variable B in Cell 130 [Cell 130]
   rate = (B_128 + (-1) * B_130) * Db
3811. Diffusion of B from Cell 128 to Cell 140: Brusselator Variable B in Cell 128 [Cell 128] => Brusselator Variable B in Cell 140 [Cell 140]
   rate = (B_128 + (-1) * B_140) * Db
3812. Diffusion of B from Cell 129 to Cell 131: Brusselator Variable B in Cell 129 [Cell 129] => Brusselator Variable B in Cell 131 [Cell 131]
   rate = (B_129 + (-1) * B_131) * Db
3813. Diffusion of B from Cell 129 to Cell 133: Brusselator Variable B in Cell 129 [Cell 129] => Brusselator Variable B in Cell 133 [Cell 133]
   rate = (B_129 + (-1) * B_133) * Db
3814. Diffusion of B from Cell 129 to Cell 144: Brusselator Variable B in Cell 129 [Cell 129] => Brusselator Variable B in Cell 144 [Cell 144]
   rate = (B_129 + (-1) * B_144) * Db
3815. Diffusion of B from Cell 130 to Cell 140: Brusselator Variable B in Cell 130 [Cell 130] => Brusselator Variable B in Cell 140 [Cell 140]
   rate = (B_130 + (-1) * B_140) * Db
3816. Diffusion of B from Cell 130 to Cell 142: Brusselator Variable B in Cell 130 [Cell 130] => Brusselator Variable B in Cell 142 [Cell 142]
   rate = (B_130 + (-1) * B_142) * Db
3817. Diffusion of B from Cell 130 to Cell 146: Brusselator Variable B in Cell 130 [Cell 130] => Brusselator Variable B in Cell 146 [Cell 146]
   rate = (B_130 + (-1) * B_146) * Db
3818. Diffusion of B from Cell 130 to Cell 156: Brusselator Variable B in Cell 130 [Cell 130] => Brusselator Variable B in Cell 156 [Cell 156]
   rate = (B_130 + (-1) * B_156) * Db
3819. Diffusion of B from Cell 131 to Cell 133: Brusselator Variable B in Cell 131 [Cell 131] => Brusselator Variable B in Cell 133 [Cell 133]
   rate = (B_131 + (-1) * B_133) * Db
3820. Diffusion of B from Cell 131 to Cell 135: Brusselator Variable B in Cell 131 [Cell 131] => Brusselator Variable B in Cell 135 [Cell 135]
   rate = (B_131 + (-1) * B_135) * Db
3821. Diffusion of B from Cell 131 to Cell 147: Brusselator Variable B in Cell 131 [Cell 131] => Brusselator Variable B in Cell 147 [Cell 147]
   rate = (B_131 + (-1) * B_147) * Db
3822. Diffusion of B from Cell 131 to Cell 148: Brusselator Variable B in Cell 131 [Cell 131] => Brusselator Variable B in Cell 148 [Cell 148]
   rate = (B_131 + (-1) * B_148) * Db
3823. Diffusion of B from Cell 131 to Cell 158: Brusselator Variable B in Cell 131 [Cell 131] => Brusselator Variable B in Cell 158 [Cell 158]
   rate = (B_131 + (-1) * B_158) * Db
3824. Diffusion of B from Cell 132 to Cell 141: Brusselator Variable B in Cell 132 [Cell 132] => Brusselator Variable B in Cell 141 [Cell 141]
   rate = (B_132 + (-1) * B_141) * Db
3825. Diffusion of B from Cell 132 to Cell 145: Brusselator Variable B in Cell 132 [Cell 132] => Brusselator Variable B in Cell 145 [Cell 145]
   rate = (B_132 + (-1) * B_145) * Db
3826. Diffusion of B from Cell 132 to Cell 164: Brusselator Variable B in Cell 132 [Cell 132] => Brusselator Variable B in Cell 164 [Cell 164]
   rate = (B_132 + (-1) * B_164) * Db
3827. Diffusion of B from Cell 133 to Cell 144: Brusselator Variable B in Cell 133 [Cell 133] => Brusselator Variable B in Cell 144 [Cell 144]
   rate = (B_133 + (-1) * B_144) * Db
3828. Diffusion of B from Cell 133 to Cell 148: Brusselator Variable B in Cell 133 [Cell 133] => Brusselator Variable B in Cell 148 [Cell 148]
   rate = (B_133 + (-1) * B_148) * Db
3829. Diffusion of B from Cell 134 to Cell 141: Brusselator Variable B in Cell 134 [Cell 134] => Brusselator Variable B in Cell 141 [Cell 141]
   rate = (B_134 + (-1) * B_141) * Db
3830. Diffusion of B from Cell 134 to Cell 152: Brusselator Variable B in Cell 134 [Cell 134] => Brusselator Variable B in Cell 152 [Cell 152]
   rate = (B_134 + (-1) * B_152) * Db
3831. Diffusion of B from Cell 134 to Cell 153: Brusselator Variable B in Cell 134 [Cell 134] => Brusselator Variable B in Cell 153 [Cell 153]
   rate = (B_134 + (-1) * B_153) * Db
3832. Diffusion of B from Cell 135 to Cell 147: Brusselator Variable B in Cell 135 [Cell 135] => Brusselator Variable B in Cell 147 [Cell 147]
   rate = (B_135 + (-1) * B_147) * Db
3833. Diffusion of B from Cell 135 to Cell 155: Brusselator Variable B in Cell 135 [Cell 135] => Brusselator Variable B in Cell 155 [Cell 155]
   rate = (B_135 + (-1) * B_155) * Db
3834. Diffusion of B from Cell 136 to Cell 137: Brusselator Variable B in Cell 136 [Cell 136] => Brusselator Variable B in Cell 137 [Cell 137]
   rate = (B_136 + (-1) * B_137) * Db
3835. Diffusion of B from Cell 136 to Cell 139: Brusselator Variable B in Cell 136 [Cell 136] => Brusselator Variable B in Cell 139 [Cell 139]
   rate = (B_136 + (-1) * B_139) * Db
3836. Diffusion of B from Cell 136 to Cell 157: Brusselator Variable B in Cell 136 [Cell 136] => Brusselator Variable B in Cell 157 [Cell 157]
   rate = (B_136 + (-1) * B_157) * Db
3837. Diffusion of B from Cell 136 to Cell 159: Brusselator Variable B in Cell 136 [Cell 136] => Brusselator Variable B in Cell 159 [Cell 159]
   rate = (B_136 + (-1) * B_159) * Db
3838. Diffusion of B from Cell 137 to Cell 150: Brusselator Variable B in Cell 137 [Cell 137] => Brusselator Variable B in Cell 150 [Cell 150]
   rate = (B_137 + (-1) * B_150) * Db
3839. Diffusion of B from Cell 137 to Cell 159: Brusselator Variable B in Cell 137 [Cell 137] => Brusselator Variable B in Cell 159 [Cell 159]
   rate = (B_137 + (-1) * B_159) * Db
3840. Diffusion of B from Cell 137 to Cell 171: Brusselator Variable B in Cell 137 [Cell 137] => Brusselator Variable B in Cell 171 [Cell 171]
   rate = (B_137 + (-1) * B_171) * Db
3841. Diffusion of B from Cell 138 to Cell 139: Brusselator Variable B in Cell 138 [Cell 138] => Brusselator Variable B in Cell 139 [Cell 139]
   rate = (B_138 + (-1) * B_139) * Db
3842. Diffusion of B from Cell 138 to Cell 149: Brusselator Variable B in Cell 138 [Cell 138] => Brusselator Variable B in Cell 149 [Cell 149]
   rate = (B_138 + (-1) * B_149) * Db
3843. Diffusion of B from Cell 138 to Cell 157: Brusselator Variable B in Cell 138 [Cell 138] => Brusselator Variable B in Cell 157 [Cell 157]
   rate = (B_138 + (-1) * B_157) * Db
3844. Diffusion of B from Cell 138 to Cell 163: Brusselator Variable B in Cell 138 [Cell 138] => Brusselator Variable B in Cell 163 [Cell 163]
   rate = (B_138 + (-1) * B_163) * Db
3845. Diffusion of B from Cell 138 to Cell 170: Brusselator Variable B in Cell 138 [Cell 138] => Brusselator Variable B in Cell 170 [Cell 170]
   rate = (B_138 + (-1) * B_170) * Db
3846. Diffusion of B from Cell 139 to Cell 157: Brusselator Variable B in Cell 139 [Cell 139] => Brusselator Variable B in Cell 157 [Cell 157]
   rate = (B_139 + (-1) * B_157) * Db
3847. Diffusion of B from Cell 140 to Cell 145: Brusselator Variable B in Cell 140 [Cell 140] => Brusselator Variable B in Cell 145 [Cell 145]
   rate = (B_140 + (-1) * B_145) * Db
3848. Diffusion of B from Cell 140 to Cell 156: Brusselator Variable B in Cell 140 [Cell 140] => Brusselator Variable B in Cell 156 [Cell 156]
   rate = (B_140 + (-1) * B_156) * Db
3849. Diffusion of B from Cell 141 to Cell 153: Brusselator Variable B in Cell 141 [Cell 141] => Brusselator Variable B in Cell 153 [Cell 153]
   rate = (B_141 + (-1) * B_153) * Db
3850. Diffusion of B from Cell 141 to Cell 164: Brusselator Variable B in Cell 141 [Cell 141] => Brusselator Variable B in Cell 164 [Cell 164]
   rate = (B_141 + (-1) * B_164) * Db
3851. Diffusion of B from Cell 142 to Cell 143: Brusselator Variable B in Cell 142 [Cell 142] => Brusselator Variable B in Cell 143 [Cell 143]
   rate = (B_142 + (-1) * B_143) * Db
3852. Diffusion of B from Cell 142 to Cell 146: Brusselator Variable B in Cell 142 [Cell 142] => Brusselator Variable B in Cell 146 [Cell 146]
   rate = (B_142 + (-1) * B_146) * Db
3853. Diffusion of B from Cell 142 to Cell 151: Brusselator Variable B in Cell 142 [Cell 142] => Brusselator Variable B in Cell 151 [Cell 151]
   rate = (B_142 + (-1) * B_151) * Db
3854. Diffusion of B from Cell 143 to Cell 151: Brusselator Variable B in Cell 143 [Cell 143] => Brusselator Variable B in Cell 151 [Cell 151]
   rate = (B_143 + (-1) * B_151) * Db
3855. Diffusion of B from Cell 143 to Cell 154: Brusselator Variable B in Cell 143 [Cell 143] => Brusselator Variable B in Cell 154 [Cell 154]
   rate = (B_143 + (-1) * B_154) * Db
3856. Diffusion of B from Cell 144 to Cell 148: Brusselator Variable B in Cell 144 [Cell 144] => Brusselator Variable B in Cell 148 [Cell 148]
   rate = (B_144 + (-1) * B_148) * Db
3857. Diffusion of B from Cell 144 to Cell 149: Brusselator Variable B in Cell 144 [Cell 144] => Brusselator Variable B in Cell 149 [Cell 149]
   rate = (B_144 + (-1) * B_149) * Db
3858. Diffusion of B from Cell 144 to Cell 165: Brusselator Variable B in Cell 144 [Cell 144] => Brusselator Variable B in Cell 165 [Cell 165]
   rate = (B_144 + (-1) * B_165) * Db
3859. Diffusion of B from Cell 144 to Cell 169: Brusselator Variable B in Cell 144 [Cell 144] => Brusselator Variable B in Cell 169 [Cell 169]
   rate = (B_144 + (-1) * B_169) * Db
3860. Diffusion of B from Cell 145 to Cell 156: Brusselator Variable B in Cell 145 [Cell 145] => Brusselator Variable B in Cell 156 [Cell 156]
   rate = (B_145 + (-1) * B_156) * Db
3861. Diffusion of B from Cell 145 to Cell 160: Brusselator Variable B in Cell 145 [Cell 145] => Brusselator Variable B in Cell 160 [Cell 160]
   rate = (B_145 + (-1) * B_160) * Db
3862. Diffusion of B from Cell 145 to Cell 164: Brusselator Variable B in Cell 145 [Cell 145] => Brusselator Variable B in Cell 164 [Cell 164]
   rate = (B_145 + (-1) * B_164) * Db
3863. Diffusion of B from Cell 145 to Cell 188: Brusselator Variable B in Cell 145 [Cell 145] => Brusselator Variable B in Cell 188 [Cell 188]
   rate = (B_145 + (-1) * B_188) * Db
3864. Diffusion of B from Cell 146 to Cell 151: Brusselator Variable B in Cell 146 [Cell 146] => Brusselator Variable B in Cell 151 [Cell 151]
   rate = (B_146 + (-1) * B_151) * Db
3865. Diffusion of B from Cell 146 to Cell 156: Brusselator Variable B in Cell 146 [Cell 146] => Brusselator Variable B in Cell 156 [Cell 156]
   rate = (B_146 + (-1) * B_156) * Db
3866. Diffusion of B from Cell 146 to Cell 161: Brusselator Variable B in Cell 146 [Cell 146] => Brusselator Variable B in Cell 161 [Cell 161]
   rate = (B_146 + (-1) * B_161) * Db
3867. Diffusion of B from Cell 147 to Cell 155: Brusselator Variable B in Cell 147 [Cell 147] => Brusselator Variable B in Cell 155 [Cell 155]
   rate = (B_147 + (-1) * B_155) * Db
3868. Diffusion of B from Cell 147 to Cell 158: Brusselator Variable B in Cell 147 [Cell 147] => Brusselator Variable B in Cell 158 [Cell 158]
   rate = (B_147 + (-1) * B_158) * Db
3869. Diffusion of B from Cell 147 to Cell 167: Brusselator Variable B in Cell 147 [Cell 147] => Brusselator Variable B in Cell 167 [Cell 167]
   rate = (B_147 + (-1) * B_167) * Db
3870. Diffusion of B from Cell 148 to Cell 158: Brusselator Variable B in Cell 148 [Cell 148] => Brusselator Variable B in Cell 158 [Cell 158]
   rate = (B_148 + (-1) * B_158) * Db
3871. Diffusion of B from Cell 148 to Cell 168: Brusselator Variable B in Cell 148 [Cell 148] => Brusselator Variable B in Cell 168 [Cell 168]
   rate = (B_148 + (-1) * B_168) * Db
3872. Diffusion of B from Cell 148 to Cell 169: Brusselator Variable B in Cell 148 [Cell 148] => Brusselator Variable B in Cell 169 [Cell 169]
   rate = (B_148 + (-1) * B_169) * Db
3873. Diffusion of B from Cell 149 to Cell 163: Brusselator Variable B in Cell 149 [Cell 149] => Brusselator Variable B in Cell 163 [Cell 163]
   rate = (B_149 + (-1) * B_163) * Db
3874. Diffusion of B from Cell 149 to Cell 165: Brusselator Variable B in Cell 149 [Cell 149] => Brusselator Variable B in Cell 165 [Cell 165]
   rate = (B_149 + (-1) * B_165) * Db
3875. Diffusion of B from Cell 150 to Cell 171: Brusselator Variable B in Cell 150 [Cell 150] => Brusselator Variable B in Cell 171 [Cell 171]
   rate = (B_150 + (-1) * B_171) * Db
3876. Diffusion of B from Cell 151 to Cell 154: Brusselator Variable B in Cell 151 [Cell 151] => Brusselator Variable B in Cell 154 [Cell 154]
   rate = (B_151 + (-1) * B_154) * Db
3877. Diffusion of B from Cell 151 to Cell 161: Brusselator Variable B in Cell 151 [Cell 151] => Brusselator Variable B in Cell 161 [Cell 161]
   rate = (B_151 + (-1) * B_161) * Db
3878. Diffusion of B from Cell 151 to Cell 166: Brusselator Variable B in Cell 151 [Cell 151] => Brusselator Variable B in Cell 166 [Cell 166]
   rate = (B_151 + (-1) * B_166) * Db
3879. Diffusion of B from Cell 151 to Cell 175: Brusselator Variable B in Cell 151 [Cell 151] => Brusselator Variable B in Cell 175 [Cell 175]
   rate = (B_151 + (-1) * B_175) * Db
3880. Diffusion of B from Cell 152 to Cell 153: Brusselator Variable B in Cell 152 [Cell 152] => Brusselator Variable B in Cell 153 [Cell 153]
   rate = (B_152 + (-1) * B_153) * Db
3881. Diffusion of B from Cell 152 to Cell 172: Brusselator Variable B in Cell 152 [Cell 152] => Brusselator Variable B in Cell 172 [Cell 172]
   rate = (B_152 + (-1) * B_172) * Db
3882. Diffusion of B from Cell 152 to Cell 178: Brusselator Variable B in Cell 152 [Cell 152] => Brusselator Variable B in Cell 178 [Cell 178]
   rate = (B_152 + (-1) * B_178) * Db
3883. Diffusion of B from Cell 153 to Cell 164: Brusselator Variable B in Cell 153 [Cell 153] => Brusselator Variable B in Cell 164 [Cell 164]
   rate = (B_153 + (-1) * B_164) * Db
3884. Diffusion of B from Cell 153 to Cell 172: Brusselator Variable B in Cell 153 [Cell 153] => Brusselator Variable B in Cell 172 [Cell 172]
   rate = (B_153 + (-1) * B_172) * Db
3885. Diffusion of B from Cell 153 to Cell 176: Brusselator Variable B in Cell 153 [Cell 153] => Brusselator Variable B in Cell 176 [Cell 176]
   rate = (B_153 + (-1) * B_176) * Db
3886. Diffusion of B from Cell 154 to Cell 162: Brusselator Variable B in Cell 154 [Cell 154] => Brusselator Variable B in Cell 162 [Cell 162]
   rate = (B_154 + (-1) * B_162) * Db
3887. Diffusion of B from Cell 154 to Cell 166: Brusselator Variable B in Cell 154 [Cell 154] => Brusselator Variable B in Cell 166 [Cell 166]
   rate = (B_154 + (-1) * B_166) * Db
3888. Diffusion of B from Cell 155 to Cell 162: Brusselator Variable B in Cell 155 [Cell 155] => Brusselator Variable B in Cell 162 [Cell 162]
   rate = (B_155 + (-1) * B_162) * Db
3889. Diffusion of B from Cell 155 to Cell 167: Brusselator Variable B in Cell 155 [Cell 155] => Brusselator Variable B in Cell 167 [Cell 167]
   rate = (B_155 + (-1) * B_167) * Db
3890. Diffusion of B from Cell 155 to Cell 173: Brusselator Variable B in Cell 155 [Cell 155] => Brusselator Variable B in Cell 173 [Cell 173]
   rate = (B_155 + (-1) * B_173) * Db
3891. Diffusion of B from Cell 156 to Cell 160: Brusselator Variable B in Cell 156 [Cell 156] => Brusselator Variable B in Cell 160 [Cell 160]
   rate = (B_156 + (-1) * B_160) * Db
3892. Diffusion of B from Cell 156 to Cell 161: Brusselator Variable B in Cell 156 [Cell 156] => Brusselator Variable B in Cell 161 [Cell 161]
   rate = (B_156 + (-1) * B_161) * Db
3893. Diffusion of B from Cell 157 to Cell 159: Brusselator Variable B in Cell 157 [Cell 157] => Brusselator Variable B in Cell 159 [Cell 159]
   rate = (B_157 + (-1) * B_159) * Db
3894. Diffusion of B from Cell 157 to Cell 170: Brusselator Variable B in Cell 157 [Cell 157] => Brusselator Variable B in Cell 170 [Cell 170]
   rate = (B_157 + (-1) * B_170) * Db
3895. Diffusion of B from Cell 158 to Cell 167: Brusselator Variable B in Cell 158 [Cell 158] => Brusselator Variable B in Cell 167 [Cell 167]
   rate = (B_158 + (-1) * B_167) * Db
3896. Diffusion of B from Cell 158 to Cell 168: Brusselator Variable B in Cell 158 [Cell 158] => Brusselator Variable B in Cell 168 [Cell 168]
   rate = (B_158 + (-1) * B_168) * Db
3897. Diffusion of B from Cell 158 to Cell 179: Brusselator Variable B in Cell 158 [Cell 158] => Brusselator Variable B in Cell 179 [Cell 179]
   rate = (B_158 + (-1) * B_179) * Db
3898. Diffusion of B from Cell 159 to Cell 170: Brusselator Variable B in Cell 159 [Cell 159] => Brusselator Variable B in Cell 170 [Cell 170]
   rate = (B_159 + (-1) * B_170) * Db
3899. Diffusion of B from Cell 159 to Cell 171: Brusselator Variable B in Cell 159 [Cell 159] => Brusselator Variable B in Cell 171 [Cell 171]
   rate = (B_159 + (-1) * B_171) * Db
3900. Diffusion of B from Cell 159 to Cell 181: Brusselator Variable B in Cell 159 [Cell 159] => Brusselator Variable B in Cell 181 [Cell 181]
   rate = (B_159 + (-1) * B_181) * Db
3901. Diffusion of B from Cell 159 to Cell 182: Brusselator Variable B in Cell 159 [Cell 159] => Brusselator Variable B in Cell 182 [Cell 182]
   rate = (B_159 + (-1) * B_182) * Db
3902. Diffusion of B from Cell 160 to Cell 161: Brusselator Variable B in Cell 160 [Cell 160] => Brusselator Variable B in Cell 161 [Cell 161]
   rate = (B_160 + (-1) * B_161) * Db
3903. Diffusion of B from Cell 160 to Cell 186: Brusselator Variable B in Cell 160 [Cell 160] => Brusselator Variable B in Cell 186 [Cell 186]
   rate = (B_160 + (-1) * B_186) * Db
3904. Diffusion of B from Cell 160 to Cell 188: Brusselator Variable B in Cell 160 [Cell 160] => Brusselator Variable B in Cell 188 [Cell 188]
   rate = (B_160 + (-1) * B_188) * Db
3905. Diffusion of B from Cell 161 to Cell 175: Brusselator Variable B in Cell 161 [Cell 161] => Brusselator Variable B in Cell 175 [Cell 175]
   rate = (B_161 + (-1) * B_175) * Db
3906. Diffusion of B from Cell 161 to Cell 186: Brusselator Variable B in Cell 161 [Cell 161] => Brusselator Variable B in Cell 186 [Cell 186]
   rate = (B_161 + (-1) * B_186) * Db
3907. Diffusion of B from Cell 161 to Cell 190: Brusselator Variable B in Cell 161 [Cell 161] => Brusselator Variable B in Cell 190 [Cell 190]
   rate = (B_161 + (-1) * B_190) * Db
3908. Diffusion of B from Cell 162 to Cell 166: Brusselator Variable B in Cell 162 [Cell 162] => Brusselator Variable B in Cell 166 [Cell 166]
   rate = (B_162 + (-1) * B_166) * Db
3909. Diffusion of B from Cell 162 to Cell 173: Brusselator Variable B in Cell 162 [Cell 162] => Brusselator Variable B in Cell 173 [Cell 173]
   rate = (B_162 + (-1) * B_173) * Db
3910. Diffusion of B from Cell 162 to Cell 183: Brusselator Variable B in Cell 162 [Cell 162] => Brusselator Variable B in Cell 183 [Cell 183]
   rate = (B_162 + (-1) * B_183) * Db
3911. Diffusion of B from Cell 162 to Cell 184: Brusselator Variable B in Cell 162 [Cell 162] => Brusselator Variable B in Cell 184 [Cell 184]
   rate = (B_162 + (-1) * B_184) * Db
3912. Diffusion of B from Cell 163 to Cell 165: Brusselator Variable B in Cell 163 [Cell 163] => Brusselator Variable B in Cell 165 [Cell 165]
   rate = (B_163 + (-1) * B_165) * Db
3913. Diffusion of B from Cell 163 to Cell 170: Brusselator Variable B in Cell 163 [Cell 163] => Brusselator Variable B in Cell 170 [Cell 170]
   rate = (B_163 + (-1) * B_170) * Db
3914. Diffusion of B from Cell 163 to Cell 180: Brusselator Variable B in Cell 163 [Cell 163] => Brusselator Variable B in Cell 180 [Cell 180]
   rate = (B_163 + (-1) * B_180) * Db
3915. Diffusion of B from Cell 164 to Cell 176: Brusselator Variable B in Cell 164 [Cell 164] => Brusselator Variable B in Cell 176 [Cell 176]
   rate = (B_164 + (-1) * B_176) * Db
3916. Diffusion of B from Cell 164 to Cell 188: Brusselator Variable B in Cell 164 [Cell 164] => Brusselator Variable B in Cell 188 [Cell 188]
   rate = (B_164 + (-1) * B_188) * Db
3917. Diffusion of B from Cell 164 to Cell 201: Brusselator Variable B in Cell 164 [Cell 164] => Brusselator Variable B in Cell 201 [Cell 201]
   rate = (B_164 + (-1) * B_201) * Db
3918. Diffusion of B from Cell 165 to Cell 169: Brusselator Variable B in Cell 165 [Cell 165] => Brusselator Variable B in Cell 169 [Cell 169]
   rate = (B_165 + (-1) * B_169) * Db
3919. Diffusion of B from Cell 165 to Cell 177: Brusselator Variable B in Cell 165 [Cell 165] => Brusselator Variable B in Cell 177 [Cell 177]
   rate = (B_165 + (-1) * B_177) * Db
3920. Diffusion of B from Cell 165 to Cell 180: Brusselator Variable B in Cell 165 [Cell 165] => Brusselator Variable B in Cell 180 [Cell 180]
   rate = (B_165 + (-1) * B_180) * Db
3921. Diffusion of B from Cell 166 to Cell 175: Brusselator Variable B in Cell 166 [Cell 166] => Brusselator Variable B in Cell 175 [Cell 175]
   rate = (B_166 + (-1) * B_175) * Db
3922. Diffusion of B from Cell 166 to Cell 183: Brusselator Variable B in Cell 166 [Cell 166] => Brusselator Variable B in Cell 183 [Cell 183]
   rate = (B_166 + (-1) * B_183) * Db
3923. Diffusion of B from Cell 167 to Cell 173: Brusselator Variable B in Cell 167 [Cell 167] => Brusselator Variable B in Cell 173 [Cell 173]
   rate = (B_167 + (-1) * B_173) * Db
3924. Diffusion of B from Cell 167 to Cell 174: Brusselator Variable B in Cell 167 [Cell 167] => Brusselator Variable B in Cell 174 [Cell 174]
   rate = (B_167 + (-1) * B_174) * Db
3925. Diffusion of B from Cell 167 to Cell 179: Brusselator Variable B in Cell 167 [Cell 167] => Brusselator Variable B in Cell 179 [Cell 179]
   rate = (B_167 + (-1) * B_179) * Db
3926. Diffusion of B from Cell 168 to Cell 169: Brusselator Variable B in Cell 168 [Cell 168] => Brusselator Variable B in Cell 169 [Cell 169]
   rate = (B_168 + (-1) * B_169) * Db
3927. Diffusion of B from Cell 168 to Cell 179: Brusselator Variable B in Cell 168 [Cell 168] => Brusselator Variable B in Cell 179 [Cell 179]
   rate = (B_168 + (-1) * B_179) * Db
3928. Diffusion of B from Cell 169 to Cell 177: Brusselator Variable B in Cell 169 [Cell 169] => Brusselator Variable B in Cell 177 [Cell 177]
   rate = (B_169 + (-1) * B_177) * Db
3929. Diffusion of B from Cell 169 to Cell 179: Brusselator Variable B in Cell 169 [Cell 169] => Brusselator Variable B in Cell 179 [Cell 179]
   rate = (B_169 + (-1) * B_179) * Db
3930. Diffusion of B from Cell 169 to Cell 192: Brusselator Variable B in Cell 169 [Cell 169] => Brusselator Variable B in Cell 192 [Cell 192]
   rate = (B_169 + (-1) * B_192) * Db
3931. Diffusion of B from Cell 169 to Cell 193: Brusselator Variable B in Cell 169 [Cell 169] => Brusselator Variable B in Cell 193 [Cell 193]
   rate = (B_169 + (-1) * B_193) * Db
3932. Diffusion of B from Cell 170 to Cell 180: Brusselator Variable B in Cell 170 [Cell 170] => Brusselator Variable B in Cell 180 [Cell 180]
   rate = (B_170 + (-1) * B_180) * Db
3933. Diffusion of B from Cell 170 to Cell 181: Brusselator Variable B in Cell 170 [Cell 170] => Brusselator Variable B in Cell 181 [Cell 181]
   rate = (B_170 + (-1) * B_181) * Db
3934. Diffusion of B from Cell 171 to Cell 182: Brusselator Variable B in Cell 171 [Cell 171] => Brusselator Variable B in Cell 182 [Cell 182]
   rate = (B_171 + (-1) * B_182) * Db
3935. Diffusion of B from Cell 172 to Cell 176: Brusselator Variable B in Cell 172 [Cell 172] => Brusselator Variable B in Cell 176 [Cell 176]
   rate = (B_172 + (-1) * B_176) * Db
3936. Diffusion of B from Cell 172 to Cell 178: Brusselator Variable B in Cell 172 [Cell 172] => Brusselator Variable B in Cell 178 [Cell 178]
   rate = (B_172 + (-1) * B_178) * Db
3937. Diffusion of B from Cell 172 to Cell 185: Brusselator Variable B in Cell 172 [Cell 172] => Brusselator Variable B in Cell 185 [Cell 185]
   rate = (B_172 + (-1) * B_185) * Db
3938. Diffusion of B from Cell 173 to Cell 174: Brusselator Variable B in Cell 173 [Cell 173] => Brusselator Variable B in Cell 174 [Cell 174]
   rate = (B_173 + (-1) * B_174) * Db
3939. Diffusion of B from Cell 173 to Cell 184: Brusselator Variable B in Cell 173 [Cell 173] => Brusselator Variable B in Cell 184 [Cell 184]
   rate = (B_173 + (-1) * B_184) * Db
3940. Diffusion of B from Cell 173 to Cell 189: Brusselator Variable B in Cell 173 [Cell 173] => Brusselator Variable B in Cell 189 [Cell 189]
   rate = (B_173 + (-1) * B_189) * Db
3941. Diffusion of B from Cell 174 to Cell 179: Brusselator Variable B in Cell 174 [Cell 174] => Brusselator Variable B in Cell 179 [Cell 179]
   rate = (B_174 + (-1) * B_179) * Db
3942. Diffusion of B from Cell 174 to Cell 187: Brusselator Variable B in Cell 174 [Cell 174] => Brusselator Variable B in Cell 187 [Cell 187]
   rate = (B_174 + (-1) * B_187) * Db
3943. Diffusion of B from Cell 174 to Cell 189: Brusselator Variable B in Cell 174 [Cell 174] => Brusselator Variable B in Cell 189 [Cell 189]
   rate = (B_174 + (-1) * B_189) * Db
3944. Diffusion of B from Cell 175 to Cell 183: Brusselator Variable B in Cell 175 [Cell 175] => Brusselator Variable B in Cell 183 [Cell 183]
   rate = (B_175 + (-1) * B_183) * Db
3945. Diffusion of B from Cell 175 to Cell 190: Brusselator Variable B in Cell 175 [Cell 175] => Brusselator Variable B in Cell 190 [Cell 190]
   rate = (B_175 + (-1) * B_190) * Db
3946. Diffusion of B from Cell 175 to Cell 199: Brusselator Variable B in Cell 175 [Cell 175] => Brusselator Variable B in Cell 199 [Cell 199]
   rate = (B_175 + (-1) * B_199) * Db
3947. Diffusion of B from Cell 176 to Cell 185: Brusselator Variable B in Cell 176 [Cell 176] => Brusselator Variable B in Cell 185 [Cell 185]
   rate = (B_176 + (-1) * B_185) * Db
3948. Diffusion of B from Cell 176 to Cell 197: Brusselator Variable B in Cell 176 [Cell 176] => Brusselator Variable B in Cell 197 [Cell 197]
   rate = (B_176 + (-1) * B_197) * Db
3949. Diffusion of B from Cell 176 to Cell 201: Brusselator Variable B in Cell 176 [Cell 176] => Brusselator Variable B in Cell 201 [Cell 201]
   rate = (B_176 + (-1) * B_201) * Db
3950. Diffusion of B from Cell 177 to Cell 180: Brusselator Variable B in Cell 177 [Cell 177] => Brusselator Variable B in Cell 180 [Cell 180]
   rate = (B_177 + (-1) * B_180) * Db
3951. Diffusion of B from Cell 177 to Cell 193: Brusselator Variable B in Cell 177 [Cell 177] => Brusselator Variable B in Cell 193 [Cell 193]
   rate = (B_177 + (-1) * B_193) * Db
3952. Diffusion of B from Cell 177 to Cell 194: Brusselator Variable B in Cell 177 [Cell 177] => Brusselator Variable B in Cell 194 [Cell 194]
   rate = (B_177 + (-1) * B_194) * Db
3953. Diffusion of B from Cell 178 to Cell 185: Brusselator Variable B in Cell 178 [Cell 178] => Brusselator Variable B in Cell 185 [Cell 185]
   rate = (B_178 + (-1) * B_185) * Db
3954. Diffusion of B from Cell 178 to Cell 203: Brusselator Variable B in Cell 178 [Cell 178] => Brusselator Variable B in Cell 203 [Cell 203]
   rate = (B_178 + (-1) * B_203) * Db
3955. Diffusion of B from Cell 179 to Cell 187: Brusselator Variable B in Cell 179 [Cell 179] => Brusselator Variable B in Cell 187 [Cell 187]
   rate = (B_179 + (-1) * B_187) * Db
3956. Diffusion of B from Cell 179 to Cell 191: Brusselator Variable B in Cell 179 [Cell 179] => Brusselator Variable B in Cell 191 [Cell 191]
   rate = (B_179 + (-1) * B_191) * Db
3957. Diffusion of B from Cell 179 to Cell 192: Brusselator Variable B in Cell 179 [Cell 179] => Brusselator Variable B in Cell 192 [Cell 192]
   rate = (B_179 + (-1) * B_192) * Db
3958. Diffusion of B from Cell 180 to Cell 181: Brusselator Variable B in Cell 180 [Cell 180] => Brusselator Variable B in Cell 181 [Cell 181]
   rate = (B_180 + (-1) * B_181) * Db
3959. Diffusion of B from Cell 180 to Cell 194: Brusselator Variable B in Cell 180 [Cell 180] => Brusselator Variable B in Cell 194 [Cell 194]
   rate = (B_180 + (-1) * B_194) * Db
3960. Diffusion of B from Cell 180 to Cell 196: Brusselator Variable B in Cell 180 [Cell 180] => Brusselator Variable B in Cell 196 [Cell 196]
   rate = (B_180 + (-1) * B_196) * Db
3961. Diffusion of B from Cell 180 to Cell 204: Brusselator Variable B in Cell 180 [Cell 180] => Brusselator Variable B in Cell 204 [Cell 204]
   rate = (B_180 + (-1) * B_204) * Db
3962. Diffusion of B from Cell 181 to Cell 182: Brusselator Variable B in Cell 181 [Cell 181] => Brusselator Variable B in Cell 182 [Cell 182]
   rate = (B_181 + (-1) * B_182) * Db
3963. Diffusion of B from Cell 181 to Cell 196: Brusselator Variable B in Cell 181 [Cell 181] => Brusselator Variable B in Cell 196 [Cell 196]
   rate = (B_181 + (-1) * B_196) * Db
3964. Diffusion of B from Cell 181 to Cell 200: Brusselator Variable B in Cell 181 [Cell 181] => Brusselator Variable B in Cell 200 [Cell 200]
   rate = (B_181 + (-1) * B_200) * Db
3965. Diffusion of B from Cell 182 to Cell 200: Brusselator Variable B in Cell 182 [Cell 182] => Brusselator Variable B in Cell 200 [Cell 200]
   rate = (B_182 + (-1) * B_200) * Db
3966. Diffusion of B from Cell 183 to Cell 184: Brusselator Variable B in Cell 183 [Cell 183] => Brusselator Variable B in Cell 184 [Cell 184]
   rate = (B_183 + (-1) * B_184) * Db
3967. Diffusion of B from Cell 183 to Cell 195: Brusselator Variable B in Cell 183 [Cell 183] => Brusselator Variable B in Cell 195 [Cell 195]
   rate = (B_183 + (-1) * B_195) * Db
3968. Diffusion of B from Cell 183 to Cell 199: Brusselator Variable B in Cell 183 [Cell 183] => Brusselator Variable B in Cell 199 [Cell 199]
   rate = (B_183 + (-1) * B_199) * Db
3969. Diffusion of B from Cell 184 to Cell 189: Brusselator Variable B in Cell 184 [Cell 184] => Brusselator Variable B in Cell 189 [Cell 189]
   rate = (B_184 + (-1) * B_189) * Db
3970. Diffusion of B from Cell 184 to Cell 195: Brusselator Variable B in Cell 184 [Cell 184] => Brusselator Variable B in Cell 195 [Cell 195]
   rate = (B_184 + (-1) * B_195) * Db
3971. Diffusion of B from Cell 184 to Cell 202: Brusselator Variable B in Cell 184 [Cell 184] => Brusselator Variable B in Cell 202 [Cell 202]
   rate = (B_184 + (-1) * B_202) * Db